MOCS2 deficiency
KEGG variant 4338v1, Homo sapiens
Type: Loss of function
Gene: MOCS2  molybdenum cofactor synthesis 2

[Variations]
  mutations; OmimVar: 603708

[Networks]
  Molybdenum cofactor biosynthesis (nt06025)

[Diseases]
  Molybdenum cofactor deficiency (H02311)

[References]
  Reiss J et al. Human molybdopterin synthase gene: genomic structure and mutations in molybdenum cofactor deficiency type B. Am J Hum Genet 64:706-11 (1999) PMID:10053004
